# JAK2 mutation
KEGG variant 3717v1, Homo sapiens
Type: Gain of function
Gene: JAK2  tyrosine-protein kinase JAK2 isoform a

Variations
  mutations; OmimVar: 147796

Networks
  JAK-STAT signaling (nt06518)
  Efferocytosis (nt06535)

Diseases
  Acute myeloid leukemia (H00003)
  Polycythemia vera (H00012)
  Congenital polycythemia (H00236)
  Myelofibrosis (H01605)
  Essential thrombocythemia (H01612)

Drugs that target it
  Momelotinib (DG01366): D10889<JP/US>

References
  Luo Y et al. JAK-STAT signaling in human disease: From genetic syndromes to clinical inhibition. J Allergy Clin Immunol 148:911-925 (2021) PMID:34625141
